Hentriacontane
KEGG compound C08376
Also called: n-Hentriacontane

Properties
- Formula: C31H64
- Exact mass: 436.5008
- Mol weight: 436.84

Classification
- Lipids > FA  Fatty acyls > FA11 Hydrocarbons

Cross-references
- CAS: 630-04-6
- PubChem: 10572
- ChEBI: 5659
- LIPIDMAPS: LMFA11000573
- KNApSAcK: C00001250
- NIKKAJI: J530D
